Organism: Dichelobacter nodosus (strain VCS1703A)

Member: Fructose-1,6-bisphosphatase class 1, gene fbp (DNO_0468), UniProt A5EVS5, EC 3.1.3.11
  beta-D-fructose 1,6-bisphosphate + H2O = beta-D-fructose 6-phosphate + phosphate [RHEA:11064]
  Cofactors: Mg(2+)
  Location: Cytoplasm
  Evidence for the pathway: by sequence model
Member: Triosephosphate isomerase, gene tpiA (DNO_0814), UniProt A5EUT5, EC 5.3.1.1
  D-glyceraldehyde 3-phosphate = dihydroxyacetone phosphate [RHEA:18585]
  Location: Cytoplasm
  Evidence for the pathway: by sequence model

Pathway: gluconeogenesis (carbohydrate biosynthesis) in Dichelobacter nodosus (strain VCS1703A).
